aristolochic acid I (part 1 of 2)
Rattus norvegicus, Comparative Toxicogenomics Database, MeSH C000228

Aristolochic acid I results in increased expression of mRNA:
- Abcc3, Akr1b15, Ces1d, Cyp4a1, Ephx1, Gsta2, Gstm1, Gstm3, Gstp1, Gstt1, Nqo1, Oxr1, Ugt2b15, Ugt2b7 (PMID 17483316)
- Mir21, Mir23a, Mir341, Mir3473, Mir34a, Mir351, Mir465, Mir466b-2, Mir551b, Mir6216, Mir6324 (PMID 27422293)
- Alox5, Ccl2, Il6, Ptges, Ptges2, Ptgs2, Tnf (PMID 36863539)
- Bax, Casp3, Casp9 (PMID 34167444)
- Cyp1a1, Cyp1a2 (PMID 26845733)

Aristolochic acid I results in decreased expression of mRNA:
- Mir10b, Mir192, Mir33, Mir331, Mir3580, Mir3593, Mir451a, Mir489, Mir99a (PMID 27422293)
- Cyp1a1, Por, Prxl2b, Ptgds, Ptges3, Ptgis, Ptgs1, Tbxas1 (PMID 36863539)
- Ccnb1, Cdk1, Cks2, Hmmr, Klk7, Sfrp2 (PMID 17483316)
- Hmox1, Keap1, Nfe2l2, Nqo1, Sirt1 (PMID 36037877)
- Akt1, Pik3cb (PMID 35850572)
- Bcl2 (PMID 34167444)

Aristolochic acid I results in increased expression of protein:
- Alb, B2m, C3, C5, Cx3cl1, Faslg, Havcr1, Hexb, Inhba (PMID 35690179)
- Dock6, Fads1, Rnls, Rps6ka5, Wdr18 (PMID 38428544)
- Casp3, Casp9 (PMID 34167444)
- H2ax, Nqo1 (PMID 36863539)
- Atg5 (PMID 23939141)
- Bax (PMID 35850572)

Aristolochic acid I results in decreased expression of protein:
- Hmox1, Keap1, Nfe2l2, Nqo1, Sirt1 (PMID 36037877)
- Ahctf1, Enpp6, Pdk4, Plin2 (PMID 38428544)
- Akt1, Bcl2 (PMID 35850572)

Aristolochic acid I results in increased cleavage of protein:
- Gsdmd, Gsdme (PMID 36863539)
- Casp3 (PMID 31884831)
- Parp1 (PMID 23939141)

Aristolochic acid I results in increased activity of protein:
- Got1 (PMID 36037877)
- Gpt (PMID 34167444)
- Nqo1 (PMID 25209566)

Aristolochic acid I results in decreased activity of protein:
- Cat (PMID 35690179)
- Sod1 (PMID 36037877)

Aristolochic acid I results in increased mutagenesis of gene:
- Hras, Kras (PMID 21642617)

Interactions in context:
- [aristolochic acid I co-treated with aristolochic acid II] results in increased expression of ABCB1B mRNA (PMID 23912714)
- [aristolochic acid I co-treated with aristolochic acid II] results in increased expression of ABCC3 mRNA (PMID 23912714)
- [aristolochic acid I co-treated with aristolochic acid II] results in decreased expression of ACOT9 mRNA (PMID 23912714)
- [aristolochic acid I co-treated with aristolochic acid II] results in decreased expression of ACSL1 mRNA (PMID 23912714)
- [aristolochic acid I co-treated with aristolochic acid II] results in decreased expression of ACSM2A mRNA (PMID 23912714)
- [aristolochic acid I co-treated with aristolochic acid II] results in decreased expression of ADAP2 mRNA (PMID 23912714)
- [aristolochic acid I co-treated with Probenecid] results in decreased expression of AHCTF1 protein (PMID 38428544)
- [aristolochic acid I co-treated with aristolochic acid II] results in increased expression of AKR1B8 mRNA (PMID 23912714)
- [aristolochic acid I co-treated with aristolochic acid II] results in increased expression of AKR7A3 mRNA (PMID 23912714)
- Grape Seed Proanthocyanidins inhibits the reaction [aristolochic acid I results in decreased expression of AKT1 mRNA] (PMID 35850572)
- Grape Seed Proanthocyanidins inhibits the reaction [aristolochic acid I results in decreased expression of AKT1 protein] (PMID 35850572)
- [aristolochic acid I co-treated with aristolochic acid II] results in decreased expression of ANXA13 mRNA (PMID 23912714)
- [aristolochic acid I co-treated with aristolochic acid II] results in increased expression of APOH mRNA (PMID 23912714)
- [aristolochic acid I co-treated with Probenecid] results in decreased expression of ATG2B protein (PMID 38428544)
- 3-methyladenine inhibits the reaction [aristolochic acid I results in increased expression of ATG5 protein] (PMID 23939141)
- ATG5 affects the reaction [aristolochic acid I results in increased cleavage of PARP1 protein] (PMID 23939141)
- ATG5 results in increased susceptibility to aristolochic acid I (PMID 23939141)
- [aristolochic acid I co-treated with aristolochic acid II] results in increased expression of AZGP1 mRNA (PMID 23912714)
- [aristolochic acid I co-treated with aristolochic acid II] results in increased expression of B2M protein (PMID 23912714)
- Curcumin inhibits the reaction [aristolochic acid I results in increased expression of BAX mRNA] (PMID 36037877)
- Grape Seed Proanthocyanidins inhibits the reaction [aristolochic acid I results in decreased expression of BAX protein] (PMID 35850572)
- Grape Seed Proanthocyanidins inhibits the reaction [aristolochic acid I results in increased expression of BAX mRNA] (PMID 35850572)
- Curcumin inhibits the reaction [aristolochic acid I results in decreased expression of BCL2 mRNA] (PMID 36037877)
- Curcumin inhibits the reaction [aristolochic acid I results in decreased expression of BCL2 protein] (PMID 36037877)
- Grape Seed Proanthocyanidins inhibits the reaction [aristolochic acid I results in decreased expression of BCL2 mRNA] (PMID 35850572)
- Grape Seed Proanthocyanidins inhibits the reaction [aristolochic acid I results in decreased expression of BCL2 protein] (PMID 35850572)
- [aristolochic acid I co-treated with aristolochic acid II] results in decreased expression of BCL6 mRNA (PMID 23912714)
- [aristolochic acid I co-treated with aristolochic acid II] results in decreased expression of BECN1 mRNA (PMID 23912714)
- [aristolochic acid I co-treated with aristolochic acid II] results in increased expression of C1QA mRNA (PMID 23912714)
- [aristolochic acid I co-treated with aristolochic acid II] results in increased expression of C1QC mRNA (PMID 23912714)
- [aristolochic acid I co-treated with aristolochic acid II] results in increased expression of C1S mRNA (PMID 23912714)
- [aristolochic acid I co-treated with aristolochic acid II] results in decreased expression of CADPS2 mRNA (PMID 23912714)
- [aristolochic acid I co-treated with aristolochic acid II] results in decreased expression of CALB1 protein (PMID 23912714)
- [aristolochic acid I co-treated with aristolochic acid II] results in decreased expression of CAR8 mRNA (PMID 23912714)
- arginyl-2,'6'-dimethyltyrosyl-lysyl-phenylalaninamide inhibits the reaction [aristolochic acid I results in increased cleavage of CASP3 protein] (PMID 31884831)
- aristolochic acid I results in increased expression of and results in increased cleavage of CASP3 protein (PMID 36037877)
- Celecoxib inhibits the reaction [aristolochic acid I results in increased cleavage of CASP3 protein] (PMID 36863539)
- Curcumin inhibits the reaction [aristolochic acid I results in increased expression of and results in increased cleavage of CASP3 protein] (PMID 36037877)
- Curcumin inhibits the reaction [aristolochic acid I results in increased expression of CASP3 mRNA] (PMID 36037877)
- Grape Seed Proanthocyanidins inhibits the reaction [aristolochic acid I results in increased expression of CASP3 mRNA] (PMID 35850572)
- Grape Seed Proanthocyanidins inhibits the reaction [aristolochic acid I results in increased expression of CASP3 protein] (PMID 35850572)
- aristolochic acid I results in increased expression of and results in increased cleavage of CASP9 protein (PMID 36037877)
- Curcumin inhibits the reaction [aristolochic acid I results in increased expression of and results in increased cleavage of CASP9 protein] (PMID 36037877)
- Curcumin inhibits the reaction [aristolochic acid I results in increased expression of CASP9 mRNA] (PMID 36037877)
- Grape Seed Proanthocyanidins inhibits the reaction [aristolochic acid I results in increased expression of CASP9 mRNA] (PMID 35850572)
- Grape Seed Proanthocyanidins inhibits the reaction [aristolochic acid I results in increased expression of CASP9 protein] (PMID 35850572)
- [aristolochic acid I co-treated with aristolochic acid II] results in decreased expression of CCDC80 mRNA (PMID 23912714)
- [aristolochic acid I co-treated with aristolochic acid II] results in increased expression of CCL5 mRNA (PMID 23912714)
- [aristolochic acid I co-treated with aristolochic acid II] results in increased expression of CCNG1 mRNA (PMID 23912714)
- [aristolochic acid I co-treated with aristolochic acid II] results in increased expression of CD3D mRNA (PMID 23912714)
- [aristolochic acid I co-treated with aristolochic acid II] results in increased expression of CD3G mRNA (PMID 23912714)
- [aristolochic acid I co-treated with aristolochic acid II] results in increased expression of CD68 mRNA (PMID 23912714)
- [aristolochic acid I co-treated with aristolochic acid II] results in increased expression of CFLAR mRNA (PMID 23912714)
- [aristolochic acid I co-treated with aristolochic acid II] results in decreased expression of CHP mRNA (PMID 23912714)
- [aristolochic acid I co-treated with aristolochic acid II] results in increased expression of CLEC10A mRNA (PMID 23912714)
- [aristolochic acid I co-treated with aristolochic acid II] results in decreased expression of CRY1 mRNA (PMID 23912714)
- [aristolochic acid I co-treated with aristolochic acid II] results in increased expression of CRYAB mRNA (PMID 23912714)
- [aristolochic acid I co-treated with aristolochic acid II] results in decreased expression of CTSD mRNA (PMID 23912714)
- [aristolochic acid I co-treated with aristolochic acid II] results in increased expression of CTSS mRNA (PMID 23912714)
- [aristolochic acid I co-treated with aristolochic acid II] results in increased expression of CTSW mRNA (PMID 23912714)
- [aristolochic acid I co-treated with aristolochic acid II] results in increased expression of CXCL9 mRNA (PMID 23912714)
- [CYP2C11 protein co-treated with CYB5A protein] results in increased abundance of aristolochic acid I metabolite (PMID 21362632)
- [CYP2C11 protein co-treated with CYB5A protein] results in increased metabolism of aristolochic acid I (PMID 21362632)
- [CYP2C12 protein co-treated with CYB5A protein] results in increased abundance of aristolochic acid I metabolite (PMID 21362632)
- [CYP2C12 protein co-treated with CYB5A protein] results in increased metabolism of aristolochic acid I (PMID 21362632)
- [CYP2C13 protein co-treated with CYB5A protein] results in increased abundance of aristolochic acid I metabolite (PMID 21362632)
- [CYP2C13 protein co-treated with CYB5A protein] results in increased metabolism of aristolochic acid I (PMID 21362632)
- [CYP2C6 protein co-treated with CYB5A protein] results in increased abundance of aristolochic acid I metabolite (PMID 21362632)
- [CYP2C6 protein co-treated with CYB5A protein] results in increased metabolism of aristolochic acid I (PMID 21362632)
- [1-phenylazo-2-naphthol co-treated with aristolochic acid I] results in increased expression of CYP1A1 mRNA (PMID 26845733)
- 1-phenylazo-2-naphthol promotes the reaction [aristolochic acid I results in increased expression of and results in increased activity of CYP1A1 protein] (PMID 26845733)
- aristolochic acid I results in increased expression of and results in increased activity of CYP1A1 protein (PMID 26845733)
- CYP1A1 protein results in increased abundance of aristolochic acid I metabolite (PMID 21362632)
- CYP1A1 protein results in increased metabolism of aristolochic acid I (PMID 21362632, 26845733)
- Oxygen deficiency affects the reaction [CYP1A1 protein results in increased metabolism of aristolochic acid I] (PMID 26845733)
- [1-phenylazo-2-naphthol co-treated with aristolochic acid I] results in increased expression of CYP1A2 mRNA (PMID 26845733)
- [aristolochic acid I co-treated with 1-phenylazo-2-naphthol] results in increased expression of and results in increased activity of CYP1A2 protein (PMID 26845733)
- CYP1A2 protein results in increased abundance of aristolochic acid I metabolite (PMID 21362632)
- CYP1A2 protein results in increased metabolism of aristolochic acid I (PMID 21362632, 26845733)
- Oxygen deficiency affects the reaction [CYP1A2 protein results in increased metabolism of aristolochic acid I] (PMID 26845733)
- [aristolochic acid I co-treated with aristolochic acid II] results in decreased expression of CYP24A1 mRNA (PMID 23912714)
- [aristolochic acid I co-treated with 1-phenylazo-2-naphthol] results in decreased activity of CYP2C11 protein (PMID 26845733)
- [aristolochic acid I co-treated with aristolochic acid II] results in decreased expression of CYP2C11 mRNA (PMID 23912714)
- [aristolochic acid I co-treated with aristolochic acid II] results in increased expression of CYP4B1 mRNA (PMID 23912714)
- [aristolochic acid I co-treated with Probenecid] results in increased expression of DOCK6 protein (PMID 38428544)
- [aristolochic acid I co-treated with aristolochic acid II] results in decreased expression of ELOC mRNA (PMID 23912714)
- [aristolochic acid I co-treated with aristolochic acid II] results in decreased expression of ENO1 mRNA (PMID 23912714)
- [aristolochic acid I co-treated with aristolochic acid II] results in increased expression of EPHX1 mRNA (PMID 23912714)
- [aristolochic acid I co-treated with aristolochic acid II] results in decreased expression of ERRFI1 mRNA (PMID 23912714)
- [aristolochic acid I co-treated with aristolochic acid II] results in increased expression of ESM1 mRNA (PMID 23912714)
- [aristolochic acid I co-treated with Probenecid] results in increased expression of FADS1 protein (PMID 38428544)
- [aristolochic acid I co-treated with aristolochic acid II] results in increased expression of FBLN5 mRNA (PMID 23912714)
- [aristolochic acid I co-treated with aristolochic acid II] results in increased expression of FCGR3A mRNA (PMID 23912714)
- [aristolochic acid I co-treated with aristolochic acid II] results in decreased expression of GAS2 mRNA (PMID 23912714)
- [aristolochic acid I co-treated with aristolochic acid II] results in decreased expression of GATA3 mRNA (PMID 23912714)
- [aristolochic acid I co-treated with aristolochic acid II] results in increased expression of GDF15 mRNA (PMID 23912714)
- [aristolochic acid I co-treated with aristolochic acid II] results in increased expression of GNMT mRNA (PMID 23912714)
- Curcumin inhibits the reaction [aristolochic acid I results in increased activity of GOT1 protein] (PMID 36037877)
- [Probenecid co-treated with aristolochic acid I] results in decreased secretion of GOT1 protein (PMID 38428544)
- [aristolochic acid I co-treated with aristolochic acid II] results in decreased expression of GPM6A mRNA (PMID 23912714)
- [aristolochic acid I co-treated with aristolochic acid II] results in increased expression of GPT mRNA (PMID 23912714)
- Curcumin inhibits the reaction [aristolochic acid I results in increased activity of GPT protein] (PMID 36037877)
- Grape Seed Proanthocyanidins inhibits the reaction [aristolochic acid I results in increased activity of GPT protein] (PMID 35850572)
- [Probenecid co-treated with aristolochic acid I] results in increased secretion of GPT protein (PMID 38428544)
- [aristolochic acid I co-treated with aristolochic acid II] results in increased expression of GPX2 mRNA (PMID 23912714)
- [aristolochic acid I co-treated with aristolochic acid II] results in increased expression of GSTA3 mRNA (PMID 23912714)
- [aristolochic acid I co-treated with aristolochic acid II] results in increased expression of GSTP1 mRNA (PMID 23912714)
- Acetylcysteine inhibits the reaction [aristolochic acid I results in increased expression of H2AX protein] (PMID 36863539)
- [aristolochic acid I co-treated with aristolochic acid II] results in increased expression of HCST mRNA (PMID 23912714)
- [aristolochic acid I co-treated with aristolochic acid II] results in increased expression of HHIP mRNA (PMID 23912714)
- Curcumin inhibits the reaction [aristolochic acid I results in decreased expression of HMOX1 mRNA] (PMID 36037877)
- Curcumin inhibits the reaction [aristolochic acid I results in decreased expression of HMOX1 protein] (PMID 36037877)
- [aristolochic acid I co-treated with aristolochic acid II] results in decreased expression of HSD17B12 mRNA (PMID 23912714)
- [aristolochic acid I co-treated with aristolochic acid II] results in decreased expression of HSP90AA1 mRNA (PMID 23912714)
- [aristolochic acid I co-treated with aristolochic acid II] results in increased expression of HSPB2 mRNA (PMID 23912714)
- [aristolochic acid I co-treated with aristolochic acid II] results in decreased expression of IDI1 mRNA (PMID 23912714)
- [aristolochic acid I co-treated with aristolochic acid II] results in decreased expression of IK mRNA (PMID 23912714)
- [aristolochic acid I co-treated with aristolochic acid II] results in decreased expression of JKAMP mRNA (PMID 23912714)
- [aristolochic acid I co-treated with aristolochic acid II] results in decreased expression of KCNE1 mRNA (PMID 23912714)
- [aristolochic acid I co-treated with aristolochic acid II] results in decreased expression of KCTD9 mRNA (PMID 23912714)
- Curcumin inhibits the reaction [aristolochic acid I results in decreased expression of KEAP1 mRNA] (PMID 36037877)
- Curcumin inhibits the reaction [aristolochic acid I results in decreased expression of KEAP1 protein] (PMID 36037877)
- [aristolochic acid I co-treated with aristolochic acid II] results in decreased expression of KLK1C9 mRNA (PMID 23912714)
- [aristolochic acid I co-treated with aristolochic acid II] results in increased expression of LCN2 protein (PMID 23912714)
- [aristolochic acid I co-treated with aristolochic acid II] results in decreased expression of LHX1 mRNA (PMID 23912714)
- [aristolochic acid I co-treated with aristolochic acid II] results in decreased expression of LY6AL mRNA (PMID 23912714)
- [aristolochic acid I co-treated with aristolochic acid II] results in decreased expression of MAF mRNA (PMID 23912714)
- [aristolochic acid I co-treated with aristolochic acid II] results in increased expression of MGMT mRNA (PMID 23912714)
- [aristolochic acid I co-treated with aristolochic acid II] results in decreased expression of MID1IP1 mRNA (PMID 23912714)
- [aristolochic acid I co-treated with aristolochic acid II] results in increased expression of MYBL1 mRNA (PMID 23912714)
- [aristolochic acid I co-treated with aristolochic acid II] results in increased expression of NADSYN1 mRNA (PMID 23912714)
- [aristolochic acid I co-treated with aristolochic acid II] results in decreased expression of NAT8F3 mRNA (PMID 23912714)
- [aristolochic acid I co-treated with aristolochic acid II] results in decreased expression of NBN mRNA (PMID 23912714)
- Curcumin inhibits the reaction [aristolochic acid I results in decreased expression of NFE2L2 mRNA] (PMID 36037877)
- Curcumin inhibits the reaction [aristolochic acid I results in decreased expression of NFE2L2 protein] (PMID 36037877)
- [aristolochic acid I co-treated with aristolochic acid II] results in decreased expression of NME7 mRNA (PMID 23912714)
- [aristolochic acid I co-treated with aristolochic acid II] results in decreased expression of NOP53 mRNA (PMID 23912714)
